MNXR105952: Amino Acid-Polyamine-Organocation (APC)

Reaction: L-histidine [side 1] + L-serine [side 2] = L-histidine [side 2] + L-serine [side 1]
Mass and charge balanced. Transport between compartments.
EC numbers: 2.A.3.8.15

The same reaction in each source database:
- BiGG r2043 (Amino Acid-Polyamine-Organocation (APC)): L-Histidine [cytosol] + L-Serine [extracellular] = L-Serine [cytosol] + L-Histidine [extracellular]
- VMH r2043: L-serine [cytosol] + L-histidine [extracellular] => L-serine [extracellular] + L-histidine [cytosol]
